Diazepam: biotransformation pathway (enviPath, EAWAG-BBD)

Diazepam, 7-chloro-1-methyl-5-phenyl-3H-1,4-benzodiazepin-2-one, is a widely used drug. It is used as an anticonvulsant, sedative, and muscle relaxant, and has a long duration of action (PubChem, 2011). The fungus Aspergillus niger J/8 N-demethylates diazepam to form 7-chloro-5-phenyl-3H-1,4-benzodiazepin-2-one. This demethylation step may be carried out by a transmethylase, hydrolytic demethylase or one of several different types of oxidative demethylases, so the generic "A" is used. The diazepin ring in the demethylated compound is then cleaved. It transiently forms 2-amino-N-(2-benzoyl-4-chlorophenyl)acetamide, which is N-acetylated to form N-(2-benzoyl-4-chlorophenyl)-2-acetamidoacetamide. The fungus Penicillium velutinum cleaves the diazepin ring at the same position without prior N-demethylation and performs the same N-acetylation, to form N-(2-benzoyl-4-chlorophenyl-2-acetamido-N-methylacetamide. Other fungi can demethylate diazepam, but this is the first report of fungal diazepam ring cleavage ([http://www.ncbi.nlm.nih.gov/pubmed/1168398|Ambrus et al. 1975]). A mixed microbial culture from activated sludge treatment has also been shown to demethylate diazepam to form 7-chloro-5-phenyl-3H-1,4-benzodiazepin-2-one ([http://www.ncbi.nlm.nih.gov/pubmed/20799730|Helbling et al., 2010]). The same culture also formed a mono-hydroxylated diazepam derivative, but the exact position of the hydroxyl group was not further specified.

Transformation steps:
1. Diazepam (CN1C2=C(C=C(C=C2)Cl)C(=NCC1=O)C3=CC=CC=C3) => 2-Amino-N-(2-benzoyl-4-chlorophenyl)-N-methylacetamide (CN(C1=CC=C(C=C1C(=O)C2=CC=CC=C2)Cl)C(=O)CN); rule bt0391-4285 SMIRKS [#6:4]\[#6:1]@=[#7:2]\[#6:5]>>[#6:4]-[#6:1]=O.[#6:5]-[#7:2]
2. Diazepam (CN1C2=C(C=C(C=C2)Cl)C(=NCC1=O)C3=CC=CC=C3) => 7-Chloro-5-phenyl-3H-1,4-benzodiazepin-2-one (C1=CC=C(C=C1)C2=NCC(=O)NC3=C2C=C(C=C3)Cl); rule bt0243-4301 SMIRKS [#6,#7:6][#6:7](=[O:8])[#7;!$(N(CC)C(=O)C(O)C(C)(C)COP(O)(=O)OP(O)(=O)OCC1OC(C(O)C1OP(O)(O)=O)n1cnc2c(N)ncnc12)!$(NC(CCC(=O)NC(CS)C(=O)NCC([O-])=O)C([O-])=O):1]!@-[#6;A:2][H:3]>>[#6,#7:6][#6:7](=[O:8])[#7:1][H:3].[#6;A:2]=O
3. Acetate (CC(=O)[O-]) => N-(2-Benzoyl-4-chlorophenyl)-2-acetamido-N-methylacetamide (CC(=O)NCC(=O)N(C)C1=CC=C(C=C1C(=O)C2=CC=CC=C2)Cl)
4. 7-Chloro-5-phenyl-3H-1,4-benzodiazepin-2-one (C1=CC=C(C=C1)C2=NCC(=O)NC3=C2C=C(C=C3)Cl) => 2-Amino-N-(2-benzoyl-4-chlorophenyl)acetamide (C1=CC=C(C=C1)C(=O)C2=CC(=CC=C2NC(=O)CN)Cl); rule bt0391-4285 SMIRKS [#6:4]\[#6:1]@=[#7:2]\[#6:5]>>[#6:4]-[#6:1]=O.[#6:5]-[#7:2]
5. 2-Amino-N-(2-benzoyl-4-chlorophenyl)acetamide (C1=CC=C(C=C1)C(=O)C2=CC(=CC=C2NC(=O)CN)Cl) => N-(2-Benzoyl-4-chlorophenyl)-2-acetamidoacetamide (CC(=O)NCC(=O)NC1=CC=C(C=C1C(=O)C2=CC=CC=C2)Cl)